Relations of Homo sapiens PTCHD3P3 in Comparative Toxicogenomics Database, through Pathway Commons

PTCHD3P3 is affected by S-(1,2-dichlorovinyl)-L-cysteine [PMID 35811015]; lipopolysaccharide [PMID 35811015].